MNXR144581: UDPglucose:phosphopolyprenol D-glucosyltransferase

Reaction: UDP + Polyprenylphosphate-glucose = UDP-alpha-D-glucose + (2E)-geranyl phosphate
Not balanced or not checked.
Compounds:
- UDP (MNXM1102128; chebi:58223), C9H11N2O12P2, charge -3, SMILES O=C1C=CN([C@@H]2O[C@H](COP(=O)([O-])OP(=O)([O-])[O-])[C@@H](O)[C@H]2O)C(=O)N1
- Polyprenylphosphate-glucose (MNXM740191; seedM:cpd12391), C11H19O9P*, charge -1, SMILES [*]C/C(C)=C/COP(=O)([O-])O[C@@H]1O[C@H](CO)[C@@H](O)[C@H](O)[C@H]1O
- UDP-alpha-D-glucose (MNXM1364019; chebi:58885), C15H22N2O17P2, charge -2, SMILES O=C1C=CN([C@@H]2O[C@H](COP(=O)([O-])OP(=O)([O-])O[C@H]3O[C@H](CO)[C@@H](O)[C@H](O)[C@H]3O)[C@@H](O)[C@H]2O)C(=O)N1
- (2E)-geranyl phosphate (MNXM731876; chebi:88107), C10H17O4P, charge -2, SMILES CC(C)=CCC/C(C)=C/COP(=O)([O-])[O-]
EC numbers: 2.4.1.78 (phosphopolyprenol glucosyltransferase)

The same reaction in each source database:
- ModelSEED rxn06338 (UDPglucose:phosphopolyprenol D-glucosyltransferase; R03190): UDP-glucose + H+ + Polyprenyl phosphate = UDP + Polyprenylphosphate-glucose
- ModelSEED rxn17614 (UDP-glucose:polyprenol monophosphate glucosyltransferase; 2.4.1.78-RXN.c; UDP-glucose:phosphopolyprenol D-glucosyltransferase; phosphopolyprenol glucosyltransferase; uridine diphosphoglucose-polyprenol monophosphate glucosyltransferase): H+ + Polyprenyl phosphate + UDP-GLUCOSE = UDP + Polyprenylphosphate-glucose
